# Thrombosis
Organism: Homo sapiens
Source: DisGeNet, disease

Members (44):
AGT, BDKRB2, CD2, CRP, CYP2C19, CYP3A5, EPO, F10, F2, F3, F5, F9, FCGR2A, FGA, FLT3, FUT4, GAS6, GP1BA, GUCY1A1, HGF, HMOX1, KLF4, KLKB1, MAS1, MERTK, P2RY1, P2RY12, PDE3A, PF4, PLAT, PLAU, PODXL, PROC, PROS1, PTGER3, PTGS2, SELP, SERPINC1, SERPINE1, SIRT1, THBD, TNF, TYRO3, VWF